Pathway: Hematopoietic cell lineage - Homo sapiens (human)
KEGG pathway hsa04640
Organism: Homo sapiens (human) (Eukaryotes > Animals > Mammals > Primates)
Class: Organismal Systems > Immune system

Blood-cell development progresses from a hematopoietic stem cell (HSC), which can undergo either self-renewal or differentiation into a multilineage committed progenitor cell: a common lymphoid progenitor (CLP) or a common myeloid progenitor (CMP). A CLP gives rise to the lymphoid lineage of white blood cells or leukocytes-the natural killer (NK) cells and the T and B lymphocytes. A CMP gives rise to the myeloid lineage, which comprises the rest of the leukocytes, the erythrocytes (red blood cells), and the megakaryocytes that produce platelets important in blood clotting. Cells undergoing these differentiation process express a stage- and lineage-specific set of surface markers. Therefore cellular stages are identified by the specific expression patterns of these genes.

[Genes]
* CD24 (100133941): CD24 molecule [K06469]
* IGH (102723407): immunoglobulin heavy variable 4-38-2-like [K06856]
* CR1 (1378): complement C3b/C4b receptor 1 (Knops blood group) [K04011]
* CR1L (1379): complement C3b/C4b receptor 1 like [K04011]
* CR2 (1380): complement C3d receptor 2 [K04012]
* CSF1 (1435): colony stimulating factor 1 [K05453]
* CSF1R (1436): colony stimulating factor 1 receptor [K05090; EC 2.7.10.1]
* CSF2 (1437): colony stimulating factor 2 [K05427]
* CSF2RA (1438): colony stimulating factor 2 receptor subunit alpha [K05066]
* CSF3 (1440): colony stimulating factor 3 [K05423]
* CSF3R (1441): colony stimulating factor 3 receptor [K05061]
* CD55 (1604): CD55 molecule (Cromer blood group) [K04006]
* DNTT (1791): DNA nucleotidylexotransferase [K00977; EC 2.7.7.31]
* EPO (2056): erythropoietin [K05437]
* EPOR (2057): erythropoietin receptor [K05079]
* FCER2 (2208): Fc epsilon receptor II [K06468]
* FCGR1A (2209): Fc gamma receptor Ia [K06498]
* FLT3 (2322): fms related receptor tyrosine kinase 3 [K05092; EC 2.7.10.1]
* FLT3LG (2323): fms related receptor tyrosine kinase 3 ligand [K05454]
* GP1BA (2811): glycoprotein Ib platelet subunit alpha [K06261]
* GP1BB (2812): glycoprotein Ib platelet subunit beta [K06262]
* GP5 (2814): glycoprotein V platelet [K06260]
* GP9 (2815): glycoprotein IX platelet [K06263]
* ANPEP (290): alanyl aminopeptidase, membrane [K11140; EC 3.4.11.2]
* GYPA (2993): glycophorin A (MNS blood group) [K06575]
* HLA-DMA (3108): major histocompatibility complex, class II, DM alpha [K06752]
* HLA-DMB (3109): major histocompatibility complex, class II, DM beta [K06752]
* HLA-DOA (3111): major histocompatibility complex, class II, DO alpha [K06752]
* HLA-DOB (3112): major histocompatibility complex, class II, DO beta [K06752]
* HLA-DPA1 (3113): major histocompatibility complex, class II, DP alpha 1 [K06752]
* HLA-DPB1 (3115): major histocompatibility complex, class II, DP beta 1 [K06752]
* HLA-DQA1 (3117): major histocompatibility complex, class II, DQ alpha 1 [K06752]
* HLA-DQA2 (3118): major histocompatibility complex, class II, DQ alpha 2 [K06752]
* HLA-DQB1 (3119): major histocompatibility complex, class II, DQ beta 1 [K06752]
* HLA-DQB2 (3120): major histocompatibility complex, class II, DQ beta 2 [K06752]
* HLA-DRA (3122): major histocompatibility complex, class II, DR alpha [K06752]
* HLA-DRB1 (3123): major histocompatibility complex, class II, DR beta 1 [K06752]
* HLA-DRB3 (3125): major histocompatibility complex, class II, DR beta 3 [K06752]
* HLA-DRB4 (3126): major histocompatibility complex, class II, DR beta 4 [K06752]
* HLA-DRB5 (3127): major histocompatibility complex, class II, DR beta 5 [K06752]
* IL1A (3552): interleukin 1 alpha [K04383]
* IL1B (3553): interleukin 1 beta [K04519]
* IL1R1 (3554): interleukin 1 receptor type 1 [K04386]
* IL2RA (3559): interleukin 2 receptor subunit alpha [K05068]
* IL3 (3562): interleukin 3 [K04736]
* IL3RA (3563): interleukin 3 receptor subunit alpha [K04737]
* IL4 (3565): interleukin 4 [K05430]
* IL4R (3566): interleukin 4 receptor [K05071]
* IL5 (3567): interleukin 5 [K05428]
* IL5RA (3568): interleukin 5 receptor subunit alpha [K05067]
* IL6 (3569): interleukin 6 [K05405]
* IL6R (3570): interleukin 6 receptor [K05055]
* IL7 (3574): interleukin 7 [K05431]
* IL7R (3575): interleukin 7 receptor [K05072]
* IL9R (3581): interleukin 9 receptor [K05073]
* IL11 (3589): interleukin 11 [K05417]
* IL11RA (3590): interleukin 11 receptor subunit alpha [K05056]
* ITGA6 (3655): integrin subunit alpha 6 [K06485]
* ITGA1 (3672): integrin subunit alpha 1 [K06480]
* ITGA2 (3673): integrin subunit alpha 2 [K06481]
* ITGA2B (3674): integrin subunit alpha 2b [K06476]
* ITGA3 (3675): integrin subunit alpha 3 [K06482]
* ITGA4 (3676): integrin subunit alpha 4 [K06483]
* ITGA5 (3678): integrin subunit alpha 5 [K06484]
* ITGAM (3684): integrin subunit alpha M [K06461]
* ITGB3 (3690): integrin subunit beta 3 [K06493]
* KIT (3815): KIT proto-oncogene, receptor tyrosine kinase [K05091; EC 2.7.10.1]
* KITLG (4254): KIT ligand [K05461]
* MME (4311): membrane metalloendopeptidase [K01389; EC 3.4.24.11]
* TFRC (7037): transferrin receptor [K06503]
* THPO (7066): thrombopoietin [K06854]
* TNF (7124): tumor necrosis factor [K03156]
* IL1R2 (7850): interleukin 1 receptor type 2 [K04387]
* CD1A (909): CD1a molecule [K06448]
* CD1B (910): CD1b molecule [K06448]
* CD1C (911): CD1c molecule [K06448]
* CD1D (912): CD1d molecule [K06448]
* CD1E (913): CD1e molecule [K06448]
* CD2 (914): CD2 molecule [K06449]
* CD3D (915): CD3 delta subunit of T-cell receptor complex [K06450]
* CD3E (916): CD3 epsilon subunit of T-cell receptor complex [K06451]
* CD3G (917): CD3 gamma subunit of T-cell receptor complex [K06452]
* CD4 (920): CD4 molecule [K06454]
* CD5 (921): CD5 molecule [K06455]
* CD7 (924): CD7 molecule [K06457]
* CD8A (925): CD8 subunit alpha [K06458]
* CD8B (926): CD8 subunit beta [K06459]
* CD8B2 (927): CD8B family member 2 [K06459]
* CD9 (928): CD9 molecule [K06460]
* CD14 (929): CD14 molecule [K04391]
* CD19 (930): CD19 molecule [K06465]
* MS4A1 (931): membrane spanning 4-domains A1 [K06466]
* CD22 (933): CD22 molecule [K06467]
* CD33 (945): CD33 molecule [K06473]
* CD34 (947): CD34 molecule [K06474]
* CD36 (948): CD36 molecule (CD36 blood group) [K06259]
* CD37 (951): CD37 molecule [K06475]
* CD38 (952): CD38 molecule [K01242; EC 3.2.2.6, 2.4.99.20]
* CD44 (960): CD44 molecule (IN blood group) [K06256]
* CD59 (966): CD59 molecule (CD59 blood group) [K04008]

[Drugs]
* Thalidomide (JAN/USP/INN); Tirofiban hydrochloride (USAN); Pirfenidone (JAN/USAN/INN); Tocilizumab (USAN/INN); Mirimostim (JAN/INN); Abciximab (USAN/INN); Ancestim (USAN/INN); Rituximab (USAN/INN); Basiliximab (USAN/INN); Epoetin alfa (USAN/INN); Epoetin beta (USAN/INN); Filgrastim (USP/INN); Lenograstim (USAN/INN); Gemtuzumab ozogamicin (USAN); Cilengitide (USAN/INN); Daclizumab (USAN/INN); Daniplestim (USAN/INN); Darbepoetin alfa (USAN/INN); Elarofiban (USAN); Epoetin delta (USAN); Epratuzumab (USAN/INN); Ibritumomab tiuxetan (USAN/INN); Lamifiban (USAN/INN); Lenalidomide (JAN/USAN/INN); Leridistim (USAN/INN); Lotrafiban hydrochloride (USAN); Mepolizumab (USAN/INN); Milodistim (USAN/INN); Molgramostim (USAN/INN); Muplestim (USAN/INN); Ocrelizumab (USAN); Oprelvekin (USAN/INN); Orbofiban acetate (USAN); Roxifiban acetate (USAN); Sargramostim (USP/INN); Sibrafiban (USAN/INN); Siplizumab (USAN/INN); Xemilofiban hydrochloride (USAN); Yttrium Y 90 epratuzumab (USAN); Yttrium Y 90 epratuzumab tetraxetan (USAN); Zolimomab aritox (USAN); Lumiliximab (USAN/INN); Tadocizumab (USAN); Eptifibatide (INN); Pegfilgrastim (USAN/INN); Tirofiban (INN); Tositumomab (INN); Tositumomab 131 iodine; Inotuzumab ozogamicin (USAN/INN); Pomalidomide (JAN/USAN/INN); Veltuzumab (USAN); Anti-human thymocyte immunoglobulin, rabbit (JAN); Catumaxomab (INN); Ofatumumab (USAN/INN); Obinutuzumab (USAN/INN); Siltuximab (USAN/INN); Lenalidomide hydrate (JAN); Moxetumomab pasudotox (USAN/INN); Quizartinib (USAN/INN); Quizartinib dihydrochloride (USAN); Epoetin epsilon (INN); Tosedostat (USAN/INN); Valategrast hydrochloride (USAN); Sacubitril (JAN/USAN/INN); Lipegfilgrastim (USAN); Balugrastim (USAN/INN); Dupilumab (USAN/INN); Daratumumab (USAN); Gilteritinib fumarate (JAN/USAN); Epoetin theta (INN); Epoetin zeta (INN); Tucidinostat (JAN/USAN/INN); Pegteograstim (INN); Isatuximab (USAN/INN); Axicabtagene ciloleucel (USAN); Eflapegrastim (USAN/INN); Denintuzumab (USAN/INN); Denintuzumab mafodotin (USAN/INN); Lenzilumab (USAN/INN); Ublituximab (USAN/INN); Vadastuximab (USAN/INN); Vadastuximab talirine (USAN); Flotetuzumab (USAN/INN); Camidanlumab (USAN); Camidanlumab tesirine (USAN); Loncastuximab (USAN); Loncastuximab tesirine (USAN); Tagraxofusp (USAN/INN); Duvortuxizumab (USAN); Tisagenlecleucel-T (USAN); Mosunetuzumab (USAN/INN); Cibisatamab (USAN/INN); Odronextamab (USAN); Zotiraciclib (USAN); Zotiraciclib citrate (USAN); Tafasitamab (USAN/INN); Plamotamab (USAN/INN); Inebilizumab (USAN/INN); Pacritinib (USAN/INN); Pabinafusp alfa (genetical recombination) (JAN); Glofitamab (USAN/INN); Vibecotamab (USAN/INN); Brexucabtagene autoleucel (USAN); Betibeglogene autotemcel (USAN/INN); Mezagitamab (USAN/INN); Efbemalenograstim alfa (USAN/INN); Lisocabtagene maraleucel (USAN/INN); Pavurutamab (USAN); Zalunfiban (USAN); Elranatamab (USAN); Lilotomab (USAN/INN); Lutetium (177Lu) lilotomab satetraxetan (USAN/INN); Emerfetamab (USAN); Eluvixtamab (USAN); Zalunfiban acetate (USAN); Teclistamab (USAN/INN); Talquetamab (USAN/INN); Pivekimab (USAN); Pivekimab sunirine (USAN); Ciltacabtagene autoleucel (USAN/INN); Epcoritamab (USAN/INN); Tuspetinib (USAN/INN); Trontinemab (USAN/INN); Briquilimab (USAN/INN); Imvotamab (USAN/INN); Omidubicel (USAN); Emirodatamab (USAN/INN); Avitotamig (USAN); Bexotegrast (USAN/INN); Forimtamig (USAN/INN); Divozilimab (INN); Exagamglogene autotemcel (USAN/INN); Lovotibeglogene autotemcel (USAN/INN); Tividenofusp alfa (USAN/INN); Lifileucel (USAN/INN); Noraramtide (USAN); Atidarsagene autotemcel (USAN/INN); Vopikitug (USAN/INN); Etentamig (USAN/INN); Efepoetin alfa (INN); Obecabtagene autoleucel (USAN/INN); Migaldendranib (USAN/INN); Pasritamig (USAN/INN); Cizutamig (USAN/INN); Gocatamig (USAN/INN); Ramantamig (USAN/INN)

[References]
* Janeway CA Jr et al. Immunobiology - International editon: The immune system in health and disease Harcourt Publishers Ltd, a subsidiary of Harcourt International Ltd (2001)
* Abe T. [Atlas of malignancies in hematopoietic organ - Morphology, immunology, chromosome and gene] (In Japanese) Nihonijishinhousya (2000)
* Rothenberg EV and Taghon T. Molecular genetics of T cell development. Annu Rev Immunol 23:601-49 (2005) doi:10.1146/annurev.immunol.23.021704.115737
* Ceredig R and Rolink T. A positive look at double-negative thymocytes. Nat Rev Immunol 2:888-97 (2002) doi:10.1038/nri937
* de Bruijn MF and Speck NA. Core-binding factors in hematopoiesis and immune function. Oncogene 23:4238-48 (2004) doi:10.1038/sj.onc.1207763
* Radtke F et al. Notch regulation of lymphocyte development and function. Nat Immunol 5:247-53 (2004) doi:10.1038/ni1045
* Spits H. Development of alphabeta T cells in the human thymus. Nat Rev Immunol 2:760-72 (2002) doi:10.1038/nri913
* Di Santo JP et al. The common cytokine receptor gamma chain and the pre-T cell receptor provide independent but critically overlapping signals in early alpha/beta T cell development. J Exp Med 189:563-74 (1999) PMID:9927518
* Mak TW et al. Knockout mice: a paradigm shift in modern immunology. Nat Rev Immunol 1:11-9 (2001) doi:10.1038/35095551
* Shapiro-Shelef M and Calame K. Regulation of plasma-cell development. Nat Rev Immunol 5:230-42 (2005) doi:10.1038/nri1572
* Maillard I et al. Notch and the immune system. Immunity 19:781-91 (2003) doi:10.1016/S1074-7613(03)00325-X
* Alpdogan O and van den Brink MR. IL-7 and IL-15: therapeutic cytokines for immunodeficiency. Trends Immunol 26:56-64 (2005) doi:10.1016/j.it.2004.11.002
